# UBA1 (ubiquitin like modifier activating enzyme 1)

Organism: Homo sapiens
Source: PhosphoSitePlus regulatory sites

Modified sites with a known effect (1):
- K604 ubiquitylation: ESGTLGTkGNVQVVI | domain ThiF | function: enzymatic activity, induced | note: inhibition of viral DNA replication and virus production | PMID 33355669

Protein type: EC 6.3.2.19; UBIQUITIN LIGASE; Ubiquitin conjugating system; Ubiquitin ligase
UniProt: P22314
